Pathway: L-histidine biosynthesis
Organism: Rhodopseudomonas palustris (strain BisB5)

Class: Amino-acid biosynthesis

Sub-pathway: L-histidine from 5-phospho-alpha-D-ribose 1-diphosphate
Step 1 of 9: ATP phosphoribosyltransferase, gene hisG (RPD_4118), UniProt Q131A2, EC 2.4.2.17
  1-(5-phospho-beta-D-ribosyl)-ATP + diphosphate = 5-phospho-alpha-D-ribose 1-diphosphate + ATP [RHEA:18473]
  Cofactors: Mg(2+)
  Regulation: Feedback inhibited by histidine.
  Location: Cytoplasm
  Function: Catalyzes the condensation of ATP and 5-phosphoribose 1-diphosphate to form N'-(5'-phosphoribosyl)-ATP (PR-ATP). Has a crucial role in the pathway because the rate of histidine biosynthesis seems to be controlled primarily by regulation of HisG enzymatic activity.
  Evidence for the pathway: by sequence model
Step 3 of 9: Phosphoribosyl-AMP cyclohydrolase, gene hisI (RPD_3247), UniProt Q134L8, EC 3.5.4.19
  1-(5-phospho-beta-D-ribosyl)-5'-AMP + H2O = 1-(5-phospho-beta-D-ribosyl)-5-[(5-phospho-beta-D-ribosylamino)methylideneamino]imidazole-4-carboxamide [RHEA:20049]
  Cofactors: Mg(2+), Zn(2+)
  Location: Cytoplasm
  Evidence for the pathway: by sequence model
Step 4 of 9: 1-(5-phosphoribosyl)-5-[(5-phosphoribosylamino)methylideneamino] imidazole-4-carboxamide isomerase, gene hisA (RPD_0412), UniProt Q13E39, EC 5.3.1.16
  1-(5-phospho-beta-D-ribosyl)-5-[(5-phospho-beta-D-ribosylamino)methylideneamino]imidazole-4-carboxamide = 5-[(5-phospho-1-deoxy-D-ribulos-1-ylimino)methylamino]-1-(5-phospho-beta-D-ribosyl)imidazole-4-carboxamide [RHEA:15469]
  Location: Cytoplasm
  Evidence for the pathway: by sequence model
Step 5 of 9: Imidazole glycerol phosphate synthase subunit HisF, gene hisF (RPD_0411), UniProt Q13E40, EC 4.3.2.10
  5-[(5-phospho-1-deoxy-D-ribulos-1-ylimino)methylamino]-1-(5-phospho-beta-D-ribosyl)imidazole-4-carboxamide + L-glutamine = D-erythro-1-(imidazol-4-yl)glycerol 3-phosphate + 5-amino-1-(5-phospho-beta-D-ribosyl)imidazole-4-carboxamide + L-glutamate + H(+) [RHEA:24793]
  Location: Cytoplasm
  Function: IGPS catalyzes the conversion of PRFAR and glutamine to IGP, AICAR and glutamate. The HisF subunit catalyzes the cyclization activity that produces IGP and AICAR from PRFAR using the ammonia provided by the HisH subunit.
  Evidence for the pathway: by sequence model
Step 6 of 9: Imidazoleglycerol-phosphate dehydratase, gene hisB (RPD_0415), UniProt Q13E36, EC 4.2.1.19
  D-erythro-1-(imidazol-4-yl)glycerol 3-phosphate = 3-(imidazol-4-yl)-2-oxopropyl phosphate + H2O [RHEA:11040]
  Location: Cytoplasm
  Evidence for the pathway: by sequence model
Step 7 of 9: Histidinol-phosphate aminotransferase, gene hisC (RPD_4101), UniProt Q131B9, EC 2.6.1.9
  L-histidinol phosphate + 2-oxoglutarate = 3-(imidazol-4-yl)-2-oxopropyl phosphate + L-glutamate [RHEA:23744]
  Cofactors: pyridoxal 5'-phosphate
  Evidence for the pathway: by sequence model
